iECW_1372: Glycerophospholipid Metabolism (part 2 of 2)
Organism: Escherichia coli W
246 reactions and 24 genes.

125. 2-acyl-glycerophospho-glycerol acyltransferase (n-C18:1) (2AGPGAT181)
   2-Acyl-sn-glycero-3-phosphoglycerol (n-C18:1) + ATP + Octadecenoate (n-C18:1) => AMP + Phosphatidylglycerol (dioctadec-11-enoyl, n-C18:1) + Diphosphate  (cytosol)
   Genes: aas

126. Aldose reductase (acetol) (ALR4x)
   Acetol cytosol + H+ + NADH => (R)-Propane-1,2-diol + NAD+  (cytosol)
   Genes: gldA

127. Glycerophosphodiester phosphodiesterase (Glycerophosphocholine) (GPDDA1), EC 3.1.4.46, 3.1.4.2
   Sn-Glycero-3-phosphocholine + H2O => Choline + Glycerol 3-phosphate + H+  (cytosol)
   Genes: ugpQ

128. Glycerophosphodiester phosphodiesterase (Glycerophosphocholine) (GPDDA1pp), EC 3.1.4.46, 3.1.4.2
   Sn-Glycero-3-phosphocholine + H2O => Choline + Glycerol 3-phosphate + H+  (periplasm)
   Genes: glpQ

129. Glycerophosphodiester phosphodiesterase (Glycerophosphoserine) (GPDDA3), EC 3.1.4.46
   Glycerophosphoserine + H2O => Glycerol 3-phosphate + H+ + L-Serine  (cytosol)
   Genes: ugpQ

130. Glycerophosphodiester phosphodiesterase (Glycerophosphoserine) (GPDDA3pp), EC 3.1.4.46
   Glycerophosphoserine + H2O => Glycerol 3-phosphate + H+ + L-Serine  (periplasm)
   Genes: glpQ

131. Glycerophosphodiester phosphodiesterase (Glycerophosphoinositol) (GPDDA5), EC 3.1.4.44
   Sn-Glycero-3-phospho-1-inositol + H2O => Glycerol 3-phosphate + H+ + Myo-Inositol  (cytosol)
   Genes: ugpQ

132. Glycerophosphodiester phosphodiesterase (Glycerophosphoinositol) (GPDDA5pp), EC 3.1.4.44
   Sn-Glycero-3-phospho-1-inositol + H2O => Glycerol 3-phosphate + H+ + Myo-Inositol  (periplasm)
   Genes: glpQ

133. Lysophospholipase L2 (2-acylglycerophosphotidate, n-C12:0) (LPLIPAL2A120), EC 3.1.1.5
   2-dodecanoyl-sn-glycerol 3-phosphate + H2O => Dodecanoate (n-C12:0) + Glycerol 3-phosphate + 2 H+  (cytosol)
   Genes: pldB

134. Lysophospholipase L2 (2-acylglycerophosphotidate, n-C14:0) (LPLIPAL2A140), EC 3.1.1.5
   2-tetradecanoyl-sn-glycerol 3-phosphate + H2O => Glycerol 3-phosphate + 2 H+ + Tetradecanoate (n-C14:0)  (cytosol)
   Genes: pldB

135. Lysophospholipase L2 (2-acylglycerophosphoethanolamine, n-C18:0) (LPLIPAL2E180), EC 3.1.1.5
   2-Acyl-sn-glycero-3-phosphoethanolamine (n-C18:0) + H2O => Sn-Glycero-3-phosphoethanolamine + H+ + Octadecanoate (n-C18:0)  (cytosol)
   Genes: pldB

136. Lysophospholipase L2 (2-acylglycerophosphotidate, n-C14:1) (LPLIPAL2A141), EC 3.1.1.5
   2-tetradec-7-enoyl-sn-glycerol 3-phosphate + H2O => Glycerol 3-phosphate + 2 H+ + Tetradecenoate (n-C14:1)  (cytosol)
   Genes: pldB

137. Lysophospholipase L2 (2-acylglycerophosphotidate, n-C16:0) (LPLIPAL2A160), EC 3.1.1.5
   2-hexadecanoyl-sn-glycerol 3-phosphate + H2O => Glycerol 3-phosphate + 2 H+ + Hexadecanoate (n-C16:0)  (cytosol)
   Genes: pldB

138. Lysophospholipase L2 (2-acylglycerophosphotidate, n-C16:1) (LPLIPAL2A161)
   2-hexadec-9-enoyl-sn-glycerol 3-phosphate + H2O => Glycerol 3-phosphate + 2 H+ + Hexadecenoate (n-C16:1)  (cytosol)
   Genes: pldB

139. Lysophospholipase L2 (2-acylglycerophosphotidate, n-C18:0) (LPLIPAL2A180), EC 3.1.1.5
   2-octadecanoyl-sn-glycerol 3-phosphate + H2O => Glycerol 3-phosphate + 2 H+ + Octadecanoate (n-C18:0)  (cytosol)
   Genes: pldB

140. Lysophospholipase L2 (2-acylglycerophosphotidate, n-C18:1) (LPLIPAL2A181)
   2-octadec-11-enoyl-sn-glycerol 3-phosphate + H2O => Glycerol 3-phosphate + 2 H+ + Octadecenoate (n-C18:1)  (cytosol)
   Genes: pldB

141. Lysophospholipase L2 (2-acylglycerophosphoethanolamine, n-C16:0) (LPLIPAL2E160), EC 3.1.1.5
   2-Acyl-sn-glycero-3-phosphoethanolamine (n-C16:0) + H2O => Sn-Glycero-3-phosphoethanolamine + H+ + Hexadecanoate (n-C16:0)  (cytosol)
   Genes: pldB

142. Lysophospholipase L2 (2-acylglycerophosphoethanolamine, n-C16:1) (LPLIPAL2E161)
   2-Acyl-sn-glycero-3-phosphoethanolamine (n-C16:1) + H2O => Sn-Glycero-3-phosphoethanolamine + H+ + Hexadecenoate (n-C16:1)  (cytosol)
   Genes: pldB

143. Lysophospholipase L2 (2-acylglycerophosphoethanolamine, n-C18:1) (LPLIPAL2E181)
   2-Acyl-sn-glycero-3-phosphoethanolamine (n-C18:1) + H2O => Sn-Glycero-3-phosphoethanolamine + H+ + Octadecenoate (n-C18:1)  (cytosol)
   Genes: pldB

144. Lysophospholipase L2 (2-acylglycerophosphoglycerol, n-C12:0) (LPLIPAL2G120)
   2-Acyl-sn-glycero-3-phosphoglycerol (n-C12:0) + H2O => Dodecanoate (n-C12:0) + Glycerophosphoglycerol + H+  (cytosol)
   Genes: pldB

145. Lysophospholipase L2 (2-acylglycerophosphoglycerol, n-C14:0) (LPLIPAL2G140)
   2-Acyl-sn-glycero-3-phosphoglycerol (n-C14:0) + H2O => Glycerophosphoglycerol + H+ + Tetradecanoate (n-C14:0)  (cytosol)
   Genes: pldB

146. Lysophospholipase L2 (2-acylglycerophosphoethanolamine, n-C12:0) (LPLIPAL2E120)
   2-Acyl-sn-glycero-3-phosphoethanolamine (n-C12:0) + H2O => Dodecanoate (n-C12:0) + Sn-Glycero-3-phosphoethanolamine + H+  (cytosol)
   Genes: pldB

147. Lysophospholipase L2 (2-acylglycerophosphoethanolamine, n-C14:0) (LPLIPAL2E140)
   2-Acyl-sn-glycero-3-phosphoethanolamine (n-C14:0) + H2O => Sn-Glycero-3-phosphoethanolamine + H+ + Tetradecanoate (n-C14:0)  (cytosol)
   Genes: pldB

148. Lysophospholipase L2 (2-acylglycerophosphoethanolamine, n-C14:1) (LPLIPAL2E141)
   2-Acyl-sn-glycero-3-phosphoethanolamine (n-C14:1) + H2O => Sn-Glycero-3-phosphoethanolamine + H+ + Tetradecenoate (n-C14:1)  (cytosol)
   Genes: pldB

149. Lysophospholipase L2 (2-acylglycerophosphoglycerol, n-C14:1) (LPLIPAL2G141)
   2-Acyl-sn-glycero-3-phosphoglycerol (n-C14:1) + H2O => Glycerophosphoglycerol + H+ + Tetradecenoate (n-C14:1)  (cytosol)
   Genes: pldB

150. Lysophospholipase L2 (2-acylglycerophosphoglycerol, n-C16:0) (LPLIPAL2G160)
   2-Acyl-sn-glycero-3-phosphoglycerol (n-C16:0) + H2O => Glycerophosphoglycerol + H+ + Hexadecanoate (n-C16:0)  (cytosol)
   Genes: pldB

151. Lysophospholipase L2 (2-acylglycerophosphoglycerol, n-C16:1) (LPLIPAL2G161)
   2-Acyl-sn-glycero-3-phosphoglycerol (n-C16:1) + H2O => Glycerophosphoglycerol + H+ + Hexadecenoate (n-C16:1)  (cytosol)
   Genes: pldB

152. Lysophospholipase L2 (2-acylglycerophosphoglycerol, n-C18:0) (LPLIPAL2G180)
   2-Acyl-sn-glycero-3-phosphoglycerol (n-C18:0) + H2O => Glycerophosphoglycerol + H+ + Octadecanoate (n-C18:0)  (cytosol)
   Genes: pldB

153. Lysophospholipase L2 (2-acylglycerophosphoglycerol, n-C18:1) (LPLIPAL2G181)
   2-Acyl-sn-glycero-3-phosphoglycerol (n-C18:1) + H2O => Glycerophosphoglycerol + H+ + Octadecenoate (n-C18:1)  (cytosol)
   Genes: pldB

154. Phosphatidylglycerol phosphate phosphatase (periplasm, n-C14:0) (PGPP120pp), EC 3.1.3.27
   H2O + Phosphatidylglycerophosphate (didodecanoyl, n-C12:0) => Phosphatidylglycerol (didodecanoyl, n-C12:0) + Phosphate  (periplasm)
   Genes: pgpA or pgpB

155. Cardiolipin synthase (periplasmic, n-C12:0) (CLPNS120pp)
   2 Phosphatidylglycerol (didodecanoyl, n-C12:0) <=> Cardiolipin (tetradodecanoyl, n-C12:0) + Glycerol  (periplasm)
   Genes: ybhO or cls

156. Cardiolipin hydrolase (periplasm, n-C12:0) (CLPNH120pp)
   Cardiolipin (tetradodecanoyl, n-C12:0) + H2O => H+ + 1,2-didodecanoyl-sn-glycerol 3-phosphate + Phosphatidylglycerol (didodecanoyl, n-C12:0)  (periplasm)

157. Phosphatidate phosphatase (periplasmic, n-C12:0) (PAPA120pp)
   H2O + 1,2-didodecanoyl-sn-glycerol 3-phosphate => 1,2-Diacyl-sn-glycerol (didodecanoyl, n-C12:0) + Phosphate  (periplasm)
   Genes: pgpB

158. Phospholipase A1 (phosphatidate, n-C12:0) (periplasm) (PLIPA1A120pp), EC 3.1.1.32
   H2O + 1,2-didodecanoyl-sn-glycerol 3-phosphate => 2-dodecanoyl-sn-glycerol 3-phosphate + Dodecanoate (n-C12:0)  (periplasm)
   Genes: pldA

159. Phospholipase A2 (phosphatidate, n-C12:0) (periplasm) (PLIPA2A120pp), EC 3.1.1.4
   H2O + 1,2-didodecanoyl-sn-glycerol 3-phosphate => 1-dodecanoyl-sn-glycerol 3-phosphate + Dodecanoate (n-C12:0) + H+  (periplasm)
   Genes: pldA

160. Lysophospholipase L1 (2-acylglycerophosphotidate, n-C12:0) (periplasm) (LPLIPAL1A120pp), EC 3.1.1.5
   1-dodecanoyl-sn-glycerol 3-phosphate + H2O => Dodecanoate (n-C12:0) + Glycerol 3-phosphate + H+  (periplasm)
   Genes: tesA

161. Phospholipase A2 (phosphatidylglycerol, n-C12:0) (periplasm) (PLIPA2G120pp)
   H2O + Phosphatidylglycerol (didodecanoyl, n-C12:0) => 1-Acyl-sn-glycero-3-phosphoglycerol (n-C12:0) + Dodecanoate (n-C12:0) + H+  (periplasm)
   Genes: pldA

162. Lysophospholipase L1 (2-acylglycerophosphoglycerol, n-C12:0) (periplasm) (LPLIPAL1G120pp)
   1-Acyl-sn-glycero-3-phosphoglycerol (n-C12:0) + H2O => Dodecanoate (n-C12:0) + Glycerophosphoglycerol + H+  (periplasm)
   Genes: tesA

163. Glycerophosphodiester phosphodiesterase (Glycerophosphoglycerol) (GPDDA4pp), EC 3.1.4.46
   Glycerophosphoglycerol + H2O => Glycerol 3-phosphate + Glycerol + H+  (periplasm)
   Genes: glpQ

164. Cardiolipin synthase (periplasmic, n-C14:0) (CLPNS140pp)
   2 Phosphatidylglycerol (ditetradecanoyl, n-C14:0) <=> Cardiolipin (tetratetradecanoyl, n-C14:0) + Glycerol  (periplasm)
   Genes: cls or ybhO

165. Cardiolipin hydrolase (periplasm, n-C14:0) (CLPNH140pp)
   Cardiolipin (tetratetradecanoyl, n-C14:0) + H2O => H+ + 1,2-ditetradecanoyl-sn-glycerol 3-phosphate + Phosphatidylglycerol (ditetradecanoyl, n-C14:0)  (periplasm)

166. Phosphatidate phosphatase (periplasmic, n-C14:0) (PAPA140pp)
   H2O + 1,2-ditetradecanoyl-sn-glycerol 3-phosphate => 1,2-Diacyl-sn-glycerol (ditetradecanoyl, n-C14:0) + Phosphate  (periplasm)
   Genes: pgpB

167. Phospholipase A1 (phosphatidate, n-C14:0) (periplasm) (PLIPA1A140pp), EC 3.1.1.32
   H2O + 1,2-ditetradecanoyl-sn-glycerol 3-phosphate => 2-tetradecanoyl-sn-glycerol 3-phosphate + Tetradecanoate (n-C14:0)  (periplasm)
   Genes: pldA

168. Phospholipase A2 (phosphatidate, n-C14:0) (periplasm) (PLIPA2A140pp), EC 3.1.1.4
   H2O + 1,2-ditetradecanoyl-sn-glycerol 3-phosphate => 1-tetradecanoyl-sn-glycerol 3-phosphate + H+ + Tetradecanoate (n-C14:0)  (periplasm)
   Genes: pldA

169. Lysophospholipase L1 (2-acylglycerophosphotidate, n-C14:0) (periplasm) (LPLIPAL1A140pp), EC 3.1.1.5
   1-tetradecanoyl-sn-glycerol 3-phosphate + H2O => Glycerol 3-phosphate + H+ + Tetradecanoate (n-C14:0)  (periplasm)
   Genes: tesA

170. Phospholipase A2 (phosphatidylglycerol, n-C14:0) (periplasm) (PLIPA2G140pp)
   H2O + Phosphatidylglycerol (ditetradecanoyl, n-C14:0) => 1-Acyl-sn-glycero-3-phosphoglycerol (n-C14:0) + H+ + Tetradecanoate (n-C14:0)  (periplasm)
   Genes: pldA

171. Lysophospholipase L1 (2-acylglycerophosphoglycerol, n-C14:0) (periplasm) (LPLIPAL1G140pp)
   1-Acyl-sn-glycero-3-phosphoglycerol (n-C14:0) + H2O => Glycerophosphoglycerol + H+ + Tetradecanoate (n-C14:0)  (periplasm)
   Genes: tesA

172. Phospholipase A1 (phosphatidylglycerol, n-C14:0) (periplasm) (PLIPA1G140pp)
   H2O + Phosphatidylglycerol (ditetradecanoyl, n-C14:0) => 2-Acyl-sn-glycero-3-phosphoglycerol (n-C14:0) + H+ + Tetradecanoate (n-C14:0)  (periplasm)
   Genes: pldA

173. Cardiolipin synthase (periplasmic, n-C14:1) (CLPNS141pp)
   2 Phosphatidylglycerol (ditetradec-7-enoyl, n-C14:1) <=> Cardiolipin (tetratetradec-7-enoyl, n-C14:1) + Glycerol  (periplasm)
   Genes: ybhO or cls

174. Cardiolipin hydrolase (periplasm, n-C14:1) (CLPNH141pp)
   Cardiolipin (tetratetradec-7-enoyl, n-C14:1) + H2O => H+ + 1,2-ditetradec-7-enoyl-sn-glycerol 3-phosphate + Phosphatidylglycerol (ditetradec-7-enoyl, n-C14:1)  (periplasm)

175. Phosphatidate phosphatase (periplasmic, n-C14:1) (PAPA141pp)
   H2O + 1,2-ditetradec-7-enoyl-sn-glycerol 3-phosphate => 1,2-Diacyl-sn-glycerol (ditetradec-7-enoyl, n-C14:1) + Phosphate  (periplasm)
   Genes: pgpB

176. Phospholipase A1 (phosphatidate, n-C14:1) (periplasm) (PLIPA1A141pp), EC 3.1.1.32
   H2O + 1,2-ditetradec-7-enoyl-sn-glycerol 3-phosphate => 2-tetradec-7-enoyl-sn-glycerol 3-phosphate + Tetradecenoate (n-C14:1)  (periplasm)
   Genes: pldA

177. Phospholipase A2 (phosphatidate, n-C14:1) (periplasm) (PLIPA2A141pp), EC 3.1.1.4
   H2O + 1,2-ditetradec-7-enoyl-sn-glycerol 3-phosphate => 1-tetradec-7-enoyl-sn-glycerol 3-phosphate + H+ + Tetradecenoate (n-C14:1)  (periplasm)
   Genes: pldA

178. Lysophospholipase L1 (2-acylglycerophosphotidate, n-C14:1) (periplasm) (LPLIPAL1A141pp), EC 3.1.1.5
   1-tetradec-7-enoyl-sn-glycerol 3-phosphate + H2O => Glycerol 3-phosphate + H+ + Tetradecenoate (n-C14:1)  (periplasm)
   Genes: tesA

179. Phospholipase A2 (phosphatidylglycerol, n-C14:1) (periplasm) (PLIPA2G141pp)
   H2O + Phosphatidylglycerol (ditetradec-7-enoyl, n-C14:1) => 1-Acyl-sn-glycero-3-phosphoglycerol (n-C14:1) + H+ + Tetradecenoate (n-C14:1)  (periplasm)
   Genes: pldA

180. Lysophospholipase L1 (2-acylglycerophosphoglycerol, n-C14:1) (periplasm) (LPLIPAL1G141pp)
   1-Acyl-sn-glycero-3-phosphoglycerol (n-C14:1) + H2O => Glycerophosphoglycerol + H+ + Tetradecenoate (n-C14:1)  (periplasm)
   Genes: tesA

181. Phospholipase A1 (phosphatidylglycerol, n-C14:1) (periplasm) (PLIPA1G141pp)
   H2O + Phosphatidylglycerol (ditetradec-7-enoyl, n-C14:1) => 2-Acyl-sn-glycero-3-phosphoglycerol (n-C14:1) + H+ + Tetradecenoate (n-C14:1)  (periplasm)
   Genes: pldA

182. Cardiolipin synthase (periplasmic, n-C16:0) (CLPNS160pp)
   2 Phosphatidylglycerol (dihexadecanoyl, n-C16:0) <=> Cardiolipin (tetrahexadecanoyl, n-C16:0) + Glycerol  (periplasm)
   Genes: ybhO or cls

183. Cardiolipin hydrolase (periplasm, n-C16:0) (CLPNH160pp)
   Cardiolipin (tetrahexadecanoyl, n-C16:0) + H2O => H+ + 1,2-dihexadecanoyl-sn-glycerol 3-phosphate + Phosphatidylglycerol (dihexadecanoyl, n-C16:0)  (periplasm)

184. Phosphatidate phosphatase (periplasmic, n-C16:0) (PAPA160pp), EC 3.1.3.4
   H2O + 1,2-dihexadecanoyl-sn-glycerol 3-phosphate => 1,2-Diacyl-sn-glycerol (dihexadecanoyl, n-C16:0) + Phosphate  (periplasm)
   Genes: pgpB

185. Phospholipase A2 (phosphatidate, n-C16:0) (periplasm) (PLIPA2A160pp), EC 3.1.1.4
   H2O + 1,2-dihexadecanoyl-sn-glycerol 3-phosphate => 1-hexadecanoyl-sn-glycerol 3-phosphate + H+ + Hexadecanoate (n-C16:0)  (periplasm)
   Genes: pldA

186. Lysophospholipase L1 (2-acylglycerophosphotidate, n-C16:0) (periplasm) (LPLIPAL1A160pp), EC 3.1.1.5
   1-hexadecanoyl-sn-glycerol 3-phosphate + H2O => Glycerol 3-phosphate + H+ + Hexadecanoate (n-C16:0)  (periplasm)
   Genes: tesA

187. Phospholipase A1 (phosphatidate, n-C16:0) (periplasm) (PLIPA1A160pp), EC 3.1.1.32
   H2O + 1,2-dihexadecanoyl-sn-glycerol 3-phosphate => 2-hexadecanoyl-sn-glycerol 3-phosphate + Hexadecanoate (n-C16:0)  (periplasm)
   Genes: pldA

188. Phospholipase A2 (phosphatidylglycerol, n-C16:0) (periplasm) (PLIPA2G160pp)
   H2O + Phosphatidylglycerol (dihexadecanoyl, n-C16:0) => 1-Acyl-sn-glycero-3-phosphoglycerol (n-C16:0) + H+ + Hexadecanoate (n-C16:0)  (periplasm)
   Genes: pldA

189. Lysophospholipase L1 (2-acylglycerophosphoglycerol, n-C16:0) (periplasm) (LPLIPAL1G160pp)
   1-Acyl-sn-glycero-3-phosphoglycerol (n-C16:0) + H2O => Glycerophosphoglycerol + H+ + Hexadecanoate (n-C16:0)  (periplasm)
   Genes: tesA

190. Phospholipase A1 (phosphatidylglycerol, n-C16:0) (periplasm) (PLIPA1G160pp)
   H2O + Phosphatidylglycerol (dihexadecanoyl, n-C16:0) => 2-Acyl-sn-glycero-3-phosphoglycerol (n-C16:0) + H+ + Hexadecanoate (n-C16:0)  (periplasm)
   Genes: pldA

191. Cardiolipin synthase (periplasmic, n-C16:1) (CLPNS161pp)
   2 Phosphatidylglycerol (dihexadec-9-enoyl, n-C16:1) <=> Cardiolipin (tetrahexadec-9-enoyl, n-C16:1) + Glycerol  (periplasm)
   Genes: cls or ybhO

192. Cardiolipin hydrolase (periplasm, n-C16:1) (CLPNH161pp)
   Cardiolipin (tetrahexadec-9-enoyl, n-C16:1) + H2O => H+ + 1,2-dihexadec-9-enoyl-sn-glycerol 3-phosphate + Phosphatidylglycerol (dihexadec-9-enoyl, n-C16:1)  (periplasm)

193. Phosphatidate phosphatase (periplasmic, n-C16:1) (PAPA161pp)
   H2O + 1,2-dihexadec-9-enoyl-sn-glycerol 3-phosphate => 1,2-Diacyl-sn-glycerol (dihexadec-9-enoyl, n-C16:1) + Phosphate  (periplasm)
   Genes: pgpB

194. Phospholipase A2 (phosphatidate, n-C16:1) (periplasm) (PLIPA2A161pp)
   H2O + 1,2-dihexadec-9-enoyl-sn-glycerol 3-phosphate => 1-hexadec-9-enoyl-sn-glycerol 3-phosphate + H+ + Hexadecenoate (n-C16:1)  (periplasm)
   Genes: pldA

195. Lysophospholipase L1 (2-acylglycerophosphotidate, n-C16:1) (periplasm) (LPLIPAL1A161pp)
   1-hexadec-9-enoyl-sn-glycerol 3-phosphate + H2O => Glycerol 3-phosphate + H+ + Hexadecenoate (n-C16:1)  (periplasm)
   Genes: tesA

196. Phospholipase A1 (phosphatidate, n-C16:1) (periplasm) (PLIPA1A161pp)
   H2O + 1,2-dihexadec-9-enoyl-sn-glycerol 3-phosphate => 2-hexadec-9-enoyl-sn-glycerol 3-phosphate + Hexadecenoate (n-C16:1)  (periplasm)
   Genes: pldA

197. Phospholipase A2 (phosphatidylglycerol, n-C16:1) (periplasm) (PLIPA2G161pp)
   H2O + Phosphatidylglycerol (dihexadec-9-enoyl, n-C16:1) => 1-Acyl-sn-glycero-3-phosphoglycerol (n-C16:1) + H+ + Hexadecenoate (n-C16:1)  (periplasm)
   Genes: pldA

198. Lysophospholipase L1 (2-acylglycerophosphoglycerol, n-C16:1) (periplasm) (LPLIPAL1G161pp)
   1-Acyl-sn-glycero-3-phosphoglycerol (n-C16:1) + H2O => Glycerophosphoglycerol + H+ + Hexadecenoate (n-C16:1)  (periplasm)
   Genes: tesA

199. Phospholipase A1 (phosphatidylglycerol, n-C16:1) (periplasm) (PLIPA1G161pp)
   H2O + Phosphatidylglycerol (dihexadec-9-enoyl, n-C16:1) => 2-Acyl-sn-glycero-3-phosphoglycerol (n-C16:1) + H+ + Hexadecenoate (n-C16:1)  (periplasm)
   Genes: pldA

200. Cardiolipin synthase (periplasmic, n-C18:0) (CLPNS180pp)
   2 Phosphatidylglycerol (dioctadecanoyl, n-C18:0) <=> Cardiolipin (tetraoctadecanoyl, n-C18:0) + Glycerol  (periplasm)
   Genes: ybhO or cls

201. Cardiolipin hydrolase (periplasm, n-C18:0) (CLPNH180pp)
   Cardiolipin (tetraoctadecanoyl, n-C18:0) + H2O => H+ + 1,2-dioctadecanoyl-sn-glycerol 3-phosphate + Phosphatidylglycerol (dioctadecanoyl, n-C18:0)  (periplasm)

202. Phosphatidate phosphatase (periplasmic, n-C18:0) (PAPA180pp)
   H2O + 1,2-dioctadecanoyl-sn-glycerol 3-phosphate => 1,2-Diacyl-sn-glycerol (dioctadecanoyl, n-C18:0) + Phosphate  (periplasm)
   Genes: pgpB

203. Phospholipase A2 (phosphatidate, n-C18:0) (periplasm) (PLIPA2A180pp), EC 3.1.1.4
   H2O + 1,2-dioctadecanoyl-sn-glycerol 3-phosphate => 1-octadecanoyl-sn-glycerol 3-phosphate + H+ + Octadecanoate (n-C18:0)  (periplasm)
   Genes: pldA

204. Lysophospholipase L1 (2-acylglycerophosphotidate, n-C18:0) (periplasm) (LPLIPAL1A180pp), EC 3.1.1.5
   1-octadecanoyl-sn-glycerol 3-phosphate + H2O => Glycerol 3-phosphate + H+ + Octadecanoate (n-C18:0)  (periplasm)
   Genes: tesA

205. Phospholipase A1 (phosphatidate, n-C18:0) (periplasm) (PLIPA1A180pp), EC 3.1.1.32
   H2O + 1,2-dioctadecanoyl-sn-glycerol 3-phosphate => 2-octadecanoyl-sn-glycerol 3-phosphate + Octadecanoate (n-C18:0)  (periplasm)
   Genes: pldA

206. Phospholipase A2 (phosphatidylglycerol, n-C18:0) (periplasm) (PLIPA2G180pp)
   H2O + Phosphatidylglycerol (dioctadecanoyl, n-C18:0) => 1-Acyl-sn-glycero-3-phosphoglycerol (n-C18:0) + H+ + Octadecanoate (n-C18:0)  (periplasm)
   Genes: pldA

207. Lysophospholipase L1 (2-acylglycerophosphoglycerol, n-C18:0) (periplasm) (LPLIPAL1G180pp)
   1-Acyl-sn-glycero-3-phosphoglycerol (n-C18:0) + H2O => Glycerophosphoglycerol + H+ + Octadecanoate (n-C18:0)  (periplasm)
   Genes: tesA

208. Phospholipase A1 (phosphatidylglycerol, n-C18:0) (periplasm) (PLIPA1G180pp)
   H2O + Phosphatidylglycerol (dioctadecanoyl, n-C18:0) => 2-Acyl-sn-glycero-3-phosphoglycerol (n-C18:0) + H+ + Octadecanoate (n-C18:0)  (periplasm)
   Genes: pldA

209. Cardiolipin synthase (periplasmic, n-C18:1) (CLPNS181pp)
   2 Phosphatidylglycerol (dioctadec-11-enoyl, n-C18:1) <=> Cardiolipin (tetraoctadec-11-enoyl, n-C18:1) + Glycerol  (periplasm)
   Genes: ybhO or cls

210. Cardiolipin hydrolase (periplasm, n-C18:1) (CLPNH181pp)
   Cardiolipin (tetraoctadec-11-enoyl, n-C18:1) + H2O => H+ + 1,2-dioctadec-11-enoyl-sn-glycerol 3-phosphate + Phosphatidylglycerol (dioctadec-11-enoyl, n-C18:1)  (periplasm)

211. Phosphatidate phosphatase (periplasmic, n-C18:1) (PAPA181pp)
   H2O + 1,2-dioctadec-11-enoyl-sn-glycerol 3-phosphate => 1,2-Diacyl-sn-glycerol (dioctadec-11-enoyl, n-C18:1) + Phosphate  (periplasm)
   Genes: pgpB

212. Phospholipase A2 (phosphatidate, n-C18:1) (periplasm) (PLIPA2A181pp)
   H2O + 1,2-dioctadec-11-enoyl-sn-glycerol 3-phosphate => 1-octadec-11-enoyl-sn-glycerol 3-phosphate + H+ + Octadecenoate (n-C18:1)  (periplasm)
   Genes: pldA

213. Lysophospholipase L1 (2-acylglycerophosphotidate, n-C18:1) (periplasm) (LPLIPAL1A181pp)
   1-octadec-11-enoyl-sn-glycerol 3-phosphate + H2O => Glycerol 3-phosphate + H+ + Octadecenoate (n-C18:1)  (periplasm)
   Genes: tesA

214. Phospholipase A1 (phosphatidate, n-C18:1) (periplasm) (PLIPA1A181pp)
   H2O + 1,2-dioctadec-11-enoyl-sn-glycerol 3-phosphate => 2-octadec-11-enoyl-sn-glycerol 3-phosphate + Octadecenoate (n-C18:1)  (periplasm)
   Genes: pldA

215. Phospholipase A2 (phosphatidylglycerol, n-C18:1) (periplasm) (PLIPA2G181pp)
   H2O + Phosphatidylglycerol (dioctadec-11-enoyl, n-C18:1) => 1-Acyl-sn-glycero-3-phosphoglycerol (n-C18:1) + H+ + Octadecenoate (n-C18:1)  (periplasm)
   Genes: pldA

216. Lysophospholipase L1 (2-acylglycerophosphoglycerol, n-C18:1) (periplasm) (LPLIPAL1G181pp)
   1-Acyl-sn-glycero-3-phosphoglycerol (n-C18:1) + H2O => Glycerophosphoglycerol + H+ + Octadecenoate (n-C18:1)  (periplasm)
   Genes: tesA

217. Phospholipase A1 (phosphatidylglycerol, n-C18:1) (periplasm) (PLIPA1G181pp)
   H2O + Phosphatidylglycerol (dioctadec-11-enoyl, n-C18:1) => 2-Acyl-sn-glycero-3-phosphoglycerol (n-C18:1) + H+ + Octadecenoate (n-C18:1)  (periplasm)
   Genes: pldA

218. Phospholipase A1 (phosphatidylglycerol, n-C12:0) (periplasm) (PLIPA1G120pp)
   H2O + Phosphatidylglycerol (didodecanoyl, n-C12:0) => 2-Acyl-sn-glycero-3-phosphoglycerol (n-C12:0) + Dodecanoate (n-C12:0) + H+  (periplasm)
   Genes: pldA

219. Phosphatidylglycerol phosphate phosphatase (periplasm, n-C14:0) (PGPP140pp)
   H2O + Phosphatidylglycerophosphate (ditetradecanoyl, n-C14:0) => Phosphatidylglycerol (ditetradecanoyl, n-C14:0) + Phosphate  (periplasm)
   Genes: pgpA or pgpB

220. Phosphatidylglycerol phosphate phosphatase (periplasm, n-C14:1) (PGPP141pp)
   H2O + Phosphatidylglycerophosphate (ditetradec-7-enoyl, n-C14:1) => Phosphatidylglycerol (ditetradec-7-enoyl, n-C14:1) + Phosphate  (periplasm)
   Genes: pgpA or pgpB

221. Phosphatidylglycerol phosphate phosphatase (periplasm, n-C16:0) (PGPP160pp), EC 3.1.3.27
   H2O + Phosphatidylglycerophosphate (dihexadecanoyl, n-C16:0) => Phosphatidylglycerol (dihexadecanoyl, n-C16:0) + Phosphate  (periplasm)
   Genes: pgpA or pgpB

222. Phosphatidylglycerol phosphate phosphatase (periplasm, n-C16:1) (PGPP161pp), EC 3.1.3.27
   H2O + Phosphatidylglycerophosphate (dihexadec-9-enoyl, n-C16:1) => Phosphatidylglycerol (dihexadec-9-enoyl, n-C16:1) + Phosphate  (periplasm)
   Genes: pgpA or pgpB

223. Phosphatidylglycerol phosphate phosphatase (periplasm, n-C18:0) (PGPP180pp), EC 3.1.3.27
   H2O + Phosphatidylglycerophosphate (dioctadecanoyl, n-C18:0) => Phosphatidylglycerol (dioctadecanoyl, n-C18:0) + Phosphate  (periplasm)
   Genes: pgpA or pgpB

224. Phosphatidylglycerol phosphate phosphatase (periplasm, n-C18:1) (PGPP181pp), EC 3.1.3.27
   H2O + Phosphatidylglycerophosphate (dioctadec-11-enoyl, n-C18:1) => Phosphatidylglycerol (dioctadec-11-enoyl, n-C18:1) + Phosphate  (periplasm)
   Genes: pgpA or pgpB

225. Phospholipase A2 (phosphatidylethanolamine, n-C12:0) (periplasm) (PLIPA2E120pp)
   H2O + Phosphatidylethanolamine (didodecanoyl, n-C12:0) => 1-Acyl-sn-glycero-3-phosphoethanolamine (n-C12:0) + Dodecanoate (n-C12:0) + H+  (periplasm)
   Genes: pldA

226. Lysophospholipase L1 (2-acylglycerophosphoethanolamine, n-C12:0) (periplasm) (LPLIPAL1E120pp)
   1-Acyl-sn-glycero-3-phosphoethanolamine (n-C12:0) + H2O => Dodecanoate (n-C12:0) + Sn-Glycero-3-phosphoethanolamine + H+  (periplasm)
   Genes: tesA

227. Glycerophosphodiester phosphodiesterase (Glycerophosphoethanolamine) (GPDDA2pp), EC 3.1.4.46, 3.1.4.2
   Sn-Glycero-3-phosphoethanolamine + H2O => Ethanolamine + Glycerol 3-phosphate + H+  (periplasm)
   Genes: glpQ

228. Phospholipase A2 (phosphatidylethanolamine, n-C14:0) (periplasm) (PLIPA2E140pp)
   H2O + Phosphatidylethanolamine (ditetradecanoyl, n-C14:0) => 1-Acyl-sn-glycero-3-phosphoethanolamine (n-C14:0) + H+ + Tetradecanoate (n-C14:0)  (periplasm)
   Genes: pldA

229. Lysophospholipase L1 (2-acylglycerophosphoethanolamine, n-C14:0) (periplasm) (LPLIPAL1E140pp)
   1-Acyl-sn-glycero-3-phosphoethanolamine (n-C14:0) + H2O => Sn-Glycero-3-phosphoethanolamine + H+ + Tetradecanoate (n-C14:0)  (periplasm)
   Genes: tesA

230. Phospholipase A2 (phosphatidylethanolamine, n-C14:1) (periplasm) (PLIPA2E141pp)
   H2O + Phosphatidylethanolamine (ditetradec-7-enoyl, n-C14:1) => 1-Acyl-sn-glycero-3-phosphoethanolamine (n-C14:1) + H+ + Tetradecenoate (n-C14:1)  (periplasm)
   Genes: pldA

231. Lysophospholipase L1 (2-acylglycerophosphoethanolamine, n-C14:1) (periplasm) (LPLIPAL1E141pp)
   1-Acyl-sn-glycero-3-phosphoethanolamine (n-C14:1) + H2O => Sn-Glycero-3-phosphoethanolamine + H+ + Tetradecenoate (n-C14:1)  (periplasm)
   Genes: tesA

232. Phospholipase A2 (phosphatidylethanolamine, n-C16:0) (periplasm) (PLIPA2E160pp)
   H2O + Phosphatidylethanolamine (dihexadecanoyl, n-C16:0) => 1-Acyl-sn-glycero-3-phosphoethanolamine (n-C16:0) + H+ + Hexadecanoate (n-C16:0)  (periplasm)
   Genes: pldA

233. Lysophospholipase L1 (2-acylglycerophosphoethanolamine, n-C16:0) (periplasm) (LPLIPAL1E160pp)
   1-Acyl-sn-glycero-3-phosphoethanolamine (n-C16:0) + H2O => Sn-Glycero-3-phosphoethanolamine + H+ + Hexadecanoate (n-C16:0)  (periplasm)
   Genes: tesA

234. Phospholipase A2 (phosphatidylethanolamine, n-C16:1) (periplasm) (PLIPA2E161pp)
   H2O + Phosphatidylethanolamine (dihexadec-9enoyl, n-C16:1) => 1-Acyl-sn-glycero-3-phosphoethanolamine (n-C16:1) + H+ + Hexadecenoate (n-C16:1)  (periplasm)
   Genes: pldA

235. Lysophospholipase L1 (2-acylglycerophosphoethanolamine, n-C16:1) (periplasm) (LPLIPAL1E161pp)
   1-Acyl-sn-glycero-3-phosphoethanolamine (n-C16:1) + H2O => Sn-Glycero-3-phosphoethanolamine + H+ + Hexadecenoate (n-C16:1)  (periplasm)
   Genes: tesA

236. Phospholipase A2 (phosphatidylethanolamine, n-C18:0) (periplasm) (PLIPA2E180pp)
   H2O + Phosphatidylethanolamine (dioctadecanoyl, n-C18:0) => 1-Acyl-sn-glycero-3-phosphoethanolamine (n-C18:0) + H+ + Octadecanoate (n-C18:0)  (periplasm)
   Genes: pldA

237. Lysophospholipase L1 (2-acylglycerophosphoethanolamine, n-C18:0) (periplasm) (LPLIPAL1E180pp)
   1-Acyl-sn-glycero-3-phosphoethanolamine (n-C18:0) + H2O => Sn-Glycero-3-phosphoethanolamine + H+ + Octadecanoate (n-C18:0)  (periplasm)
   Genes: tesA

238. Phospholipase A2 (phosphatidylethanolamine, n-C18:1) (periplasm) (PLIPA2E181pp)
   H2O + Phosphatidylethanolamine (dioctadec-11-enoyl, n-C18:1) => 1-Acyl-sn-glycero-3-phosphoethanolamine (n-C18:1) + H+ + Octadecenoate (n-C18:1)  (periplasm)
   Genes: pldA

239. Lysophospholipase L1 (2-acylglycerophosphoethanolamine, n-C18:1) (periplasm) (LPLIPAL1E181pp)
   1-Acyl-sn-glycero-3-phosphoethanolamine (n-C18:1) + H2O => Sn-Glycero-3-phosphoethanolamine + H+ + Octadecenoate (n-C18:1)  (periplasm)
   Genes: tesA

240. Phospholipase A1 (phosphatidylethanolamine, n-C12:0) (periplasm) (PLIPA1E120pp)
   H2O + Phosphatidylethanolamine (didodecanoyl, n-C12:0) => 2-Acyl-sn-glycero-3-phosphoethanolamine (n-C12:0) + Dodecanoate (n-C12:0) + H+  (periplasm)
   Genes: pldA

241. Phospholipase A1 (phosphatidylethanolamine, n-C14:0) (periplasm) (PLIPA1E140pp)
   H2O + Phosphatidylethanolamine (ditetradecanoyl, n-C14:0) => 2-Acyl-sn-glycero-3-phosphoethanolamine (n-C14:0) + H+ + Tetradecanoate (n-C14:0)  (periplasm)
   Genes: pldA

242. Phospholipase A1 (phosphatidylethanolamine, n-C14:1) (periplasm) (PLIPA1E141pp)
   H2O + Phosphatidylethanolamine (ditetradec-7-enoyl, n-C14:1) => 2-Acyl-sn-glycero-3-phosphoethanolamine (n-C14:1) + H+ + Tetradecenoate (n-C14:1)  (periplasm)
   Genes: pldA

243. Phospholipase A1 (phosphatidylethanolamine, n-C16:0) (periplasm) (PLIPA1E160pp), EC 3.1.1.32
   H2O + Phosphatidylethanolamine (dihexadecanoyl, n-C16:0) => 2-Acyl-sn-glycero-3-phosphoethanolamine (n-C16:0) + H+ + Hexadecanoate (n-C16:0)  (periplasm)
   Genes: pldA

244. Phospholipase A1 (phosphatidylethanolamine, n-C16:1) (periplasm) (PLIPA1E161pp)
   H2O + Phosphatidylethanolamine (dihexadec-9enoyl, n-C16:1) => 2-Acyl-sn-glycero-3-phosphoethanolamine (n-C16:1) + H+ + Hexadecenoate (n-C16:1)  (periplasm)
   Genes: pldA

245. Phospholipase A1 (phosphatidylethanolamine, n-C18:0) (periplasm) (PLIPA1E180pp), EC 3.1.1.32
   H2O + Phosphatidylethanolamine (dioctadecanoyl, n-C18:0) => 2-Acyl-sn-glycero-3-phosphoethanolamine (n-C18:0) + H+ + Octadecanoate (n-C18:0)  (periplasm)
   Genes: pldA

246. Phospholipase A1 (phosphatidylethanolamine, n-C18:1) (periplasm) (PLIPA1E181pp)
   H2O + Phosphatidylethanolamine (dioctadec-11-enoyl, n-C18:1) => 2-Acyl-sn-glycero-3-phosphoethanolamine (n-C18:1) + H+ + Octadecenoate (n-C18:1)  (periplasm)
   Genes: pldA